One subsystem of OptFlux repository model AraGEM, a genome-scale metabolic model of Arabidopsis thaliana: 21 reactions and 27 genes.

reaction | equation | compartment | EC | gene rule | PMID
cystathionine gamma-synthase, chloroplast / O-succinylhomoserine (Thiol)-lyase (CGS) | O-Acetyl-L-homoserine + Hydrogen sulfide_c → L-Homocysteine + Acetate_c | cytosol | 2.5.1.49 | - | -
cystathionine gamma-synthase, chloroplast / O-succinylhomoserine (Thiol)-lyase (CGS) | O-Acetyl-L-homoserine + Thiosulfate + Thioredoxin + H+_c ⇌ L-Homocysteine + Sulfite + Oxidized thioredoxin + Acetate_c | cytosol | 2.5.1.48 | MTO1 | -
cystathionine gamma-synthase, chloroplast / O-succinylhomoserine (Thiol)-lyase (CGS) | O-Acetyl-L-homoserine + L-Cysteine ⇌ L-Cystathionine + Acetate_c | cytosol | 2.5.1.49 | - | -
cystathionine beta-lyase, chloroplast / beta-cystathionase / cysteine lyase (CBL) | L-Cystathionine + H2O_c → L-Homocysteine + NH3_c + Pyruvate_c | cytosol | 4.4.1.8 | - | -
homocysteine S-methyltransferase 3 (HMT-3) | S-Adenosyl-L-methionine + L-Homocysteine → S-Adenosyl-L-homocysteine + L-Methionine | cytosol | 2.1.1.10 | HMT3 | -
S-adenosylmethionine synthetase 1 (SAM1) | ATP_c + L-Methionine + H2O_c → Orthophosphate_c + Pyrophosphate_c + S-Adenosyl-L-methionine | cytosol | 2.5.1.6 | MAT3 or MTO3 | -
adenosylmethionine decarboxylase family protein | S-Adenosyl-L-methionine → S-Adenosylmethioninamine + CO2_c | cytosol | 4.1.1.50 | SAMDC or AT3G25570 or AT5G15950 or BUD2 | -
spermidine synthase 1 (SPDSYN1) / putrescine aminopropyltransferase 1 | S-Adenosylmethioninamine + Putrescine → 5'-Methylthioadenosine + Spermidine | cytosol | 2.5.1.16 | SPDS1 or SPDS2 | -
DNA (cytosine-5-)-methyltransferase, putative | S-Adenosyl-L-methionine + DNA cytosine → S-Adenosyl-L-homocysteine + DNA 5-methylcytosine | cytosol | 2.1.1.37 | CMT3 or AT4G08990 or MEE57 or DMT2 or DNMT2 or MET1 | -
adenosylhomocysteinase, putative / S-adenosyl-L-homocysteine hydrolase, putative / AdoHcyase, putative | S-Adenosyl-L-homocysteine + H2O_c → Adenosine + L-Homocysteine | cytosol | 3.3.1.1 | SAHH2 | -
cystathionine gamma-synthase, chloroplast / O-succinylhomoserine (Thiol)-lyase (CGS) | O-Succinyl-L-homoserine + Sulfide ⇌ L-Homocysteine + Succinate_c | cytosol | 2.5.1.- | SPS2 or ABC4 or SPS1 or COS1 or COX10 | -
5-methyltetrahydropteroyltriglutamate--homocysteine methyltransferase, putative / vitamin-B12-independent methionine synthase, putative / cobalamin-independent methionine synthase, putative | 5-Methyltetrahydropteroyltri-L-glutamate + L-Homocysteine → Tetrahydropteroyltri-L-glutamate + L-Methionine | cytosol | 2.1.1.14 | MS3 | -
methionyl-tRNA synthetase / methionine--tRNA ligase / MetRS (cpMetRS) | ATP_c + L-Methionine + tRNA(Met)_c → AMP_c + Pyrophosphate_c + L-Methionyl-tRNA(Met)_c | cytosol | 6.1.1.10 | OVA1 or AT4G13780 | -
formyltransferase, putative | L-Methionyl-tRNA(Met)_c + 10-Formyltetrahydrofolate → Tetrahydrofolate + N-Formylmethionyl-tRNA | cytosol | 2.1.2.9 | pde194 | -
cystathionine beta-synthase | L-Serine_c + L-Homocysteine → L-Cystathionine + H2O_c | cytosol | 4.2.1.22 | - | -
cystathionine gamma-synthase, chloroplast / O-succinylhomoserine (Thiol)-lyase (CGS) | O-Succinyl-L-homoserine + H2O_c ⇌ 2-Oxobutanoate + Succinate_c + NH3_c | cytosol | 2.5.1.48 | MTO1 | -
L-Cystathionine Lysteine-lyase (deaminating) | L-Cysteine + NH3_c + 2-Oxobutanoate → L-Cystathionine + H2O_c | cytosol | 4.4.1.1 | - | -
5-Methyltetrahydrofolate:L-homocysteine S-methyltransferase | 5-Methyltetrahydrofolate + L-Homocysteine → Tetrahydrofolate + L-Methionine | cytosol | 2.1.1.13 | NF | -
aminotransferase, putative | 4-Methylthio-2-oxobutanoic acid + L-Glutamate_c → L-Methionine + 2-Oxoglutarate_c | cytosol | 2.6.1.57 | - | -
homoserine O-succinyltransferase | Succinyl-CoA + L-Homoserine → CoA_c + O-Succinyl-L-homoserine | cytosol | 2.3.1.46 | - | -
cystathionine gamma-synthase, chloroplast / O-succinylhomoserine (Thiol)-lyase (CGS) | O-Succinyl-L-homoserine + L-Cysteine → L-Cystathionine + Succinate_c | cytosol | 2.5.1.48 | MTO1 | -

Genes: MAT3, MTO3, SAMDC, AT3G25570, AT5G15950, BUD2, SAHH2, HMT3, MTO1, SPS2, ABC4, SPS1, COS1, COX10, SPDS1, SPDS2, OVA1, AT4G13780, pde194, MS3, CMT3, AT4G08990, MEE57, DMT2, DNMT2, MET1, NF

Subsystem: Methionine metabolism